plastoquinol-9 biosynthesis I

Organism: Arabidopsis thaliana
Source: AraCyc 15.0

Reactions in order:
1. 4-hydroxyphenylpyruvate + oxygen => CO2 + homogentisate (EC 1.13.11.27; 4-HYDROXYPHENYLPYRUVATE-DIOXYGENASE-RXN)
   enzyme: 4-hydroxyphenylpyruvate dioxygenase, encoded by PDS1 (AT1G06570.1); cofactors: Fe2+, L-ascorbate; located in cytosol; evidence: experimental, PMID 10198110, 10858299, 9701587. Note: The Km for 4-Hydroxyphenylpyruvate is 5-8 uM. The optimum pH is between 6.5 and 7.5. The enzyme activity requires ascorbate[PMID 10198110].   Kinetic study with purified carrot HPPD shows that diketonitrile of isoxaflutole is a competitive inhibitor. It binds to HPPD irreversibly. Non-heme ferrous iron is required for the enzyme activity, as well as for inhibitor binding[PMID 10858299].
2. all-trans-nonaprenyl diphosphate + homogentisate + H+ => 2-methyl-6-all-trans-nonaprenyl-1,4-benzoquinol + CO2 + diphosphate (EC 2.5.1.117; RXN-2761)
   enzyme: homogentisate solanesyltransferase, encoded by PDS2 (AT3G11945.2); located in chloroplast envelope; evidence: experimental, PMID 16989822
   enzyme: AT3G11950.1, encoded by AT3G11950.1; evidence: computational
3. S-adenosyl-L-methionine + 2-methyl-6-all-trans-nonaprenyl-1,4-benzoquinol => plastoquinol-9 + S-adenosyl-L-homocysteine + H+ (EC 2.1.1.295; RXN-2762)
   enzyme: 2-methyl-6-solanyl-1,4-benzoquinone methyltransferase, encoded by VTE3 + VTE3 (AT3G63410.1); located in chloroplast; evidence: experimental, PMID 14508009

Genes (4): PDS1, HST, AT3G11950, APG1

Identifier: PWY-1581
Synonyms: plastoquinone biosynthesis I; plastoquinone-9 biosynthesis I; plastoquinol biosynthesis I
Pathway class: Plastoquinol Biosynthesis
Evidence: experimental
References: PMID 14508009, 3985624

Summary:
General Information:

Plastoquinone is an electron carrier of the photosynthetic electron transport chain. Plastoquinone exists in the thylakoid membrane of chloroplasts, and acts as an electron carrier between Photosystem II and the cytochrome b6-f complex in the photosynthetic electron transfer reaction. It is also a cofactor involved in the desaturation of all-trans-phytoene in the synthesis of carotenoid, a photosynthetic pigment (see superpathway of carotenoid biosynthesis in plants). Most plants possess nine or 10 units of the isoprenoid side chain of plastoquinone and ubiquinone: in Arabidopsis the number of subunits is nine (plastoquinone-9). The committed step in plastoquinone-9 biosynthesis is condensation of homogentisate (providing the aromatic head) and all-trans-nonaprenyl diphosphate (providing the hydrophobic prenyl tail). An analogue reaction is found in the vitamin E biosynthesis (tocopherols) pathway.
